NDUFAF1 (Homo sapiens): relations recorded in Comparative Toxicogenomics Database

NDUFAF1 is affected by (-)-epigallocatechin 3-gallate [PMID 22079256]; 2,3,7,8-tetrachlorodibenzodioxine [PMID 21354282, 23152189, 33387578]; 5-fluorouracil [PMID 34151400]; Arsenic Trioxide [PMID 22521957]; Lactic Acid [PMID 30851411]; atrazine [PMID 22378314]; benzo[a]pyrene [PMID 27901495]; chromium(6+) [PMID 30690063]; copper(II) sulfate [PMID 19549813]; dioxygen [PMID 24236059]; hydrogen peroxide [PMID 20044591]; methotrexate [PMID 21678067]; nickel atom [PMID 23195993]; paracetamol [PMID 25704631]; pesticide [PMID 30248838]; potassium chromate [PMID 22079256, 22714537]; sodium arsenite [PMID 29319823]; sunitinib [PMID 31533062]; thapsigargin [PMID 22378314]; tunicamycin [PMID 22378314].